EC 1.13.11.5: homogentisate 1,2-dioxygenase (BRENDA) (part 2 of 3)
Reaction: homogentisate + O2 = 4-Maleylacetoacetate

Function:
- HGD-BstXI genotypes show significant effects on cooking loss, drip loss, net meat weight, carcass weight, and eye muscle area. Also the HGD-HaeIII genotypes significantly affect cooking loss, muscle fibre diameter, shear force, drip loss, and carcass yield ratio. Phenotypes, overview; Bos taurus [Zhou 2010a]
- mutations in homogentisate 1,2-dioxygenase cause alkaptonuria and subsequent ochronosis, an uncommon cause of backache. The phenotype includes limited spine mobility and chronic disk degeneration, overview; Homo sapiens [Effelsberg 2010]
- the active site pocket with its Fe2+ ion is freely accessible from the outside through a wide opening. Homogentisate binds as a monodentate ligand to Fe2+, and its interaction with Tyr346 invokes the folding of a loop over the active site, effectively shielding it from solvent. Binding of homogentisate is driven by enthalpy and is entropically disfavored as shown by anoxic isothermal titration calorimetry. Three different reaction cycle intermediates, i.e. superoxo:semiquinone-, alkylperoxo-, and product-bound intermediates. central role of Y346 in substrate binding and turnover; Pseudomonas putida [Jeoung 2013]
- evolution (despite different folds, active site architectures, and Fe2+ coordination, extradiol dioxygenases can proceed through the same principal reaction intermediatesto catalyze the O2-dependent cleavage of aromatic rings. Convergent evolution of nonhomologous enzymes using the 2-His-1-carboxylate facial triad motif developed different solutions to stabilize closely related intermediates in unlike environments); Pseudomonas putida [Jeoung 2013]
- evolution (the G161R natural mutation in the HGD gene occurs in a Hungarian population, originating from Slovakia, resists over 300 years, alkaptonuria phenotype overview); Homo sapiens [Toth 2010]
- malfunction (Alkaptonuria (AKU) is an ultra-rare disease caused by mutations in homogentisate 1,2-dioxygenase (HGD) enzyme, characterized by the loss of enzymatic activity and the accumulation of its substrate, homogentisic acid (HGA) in different tissues, leading to ochronosis and organ degeneration); Homo sapiens [Bernini 2020]
- malfunction (alkaptonuria is an inherited disease caused by homogentisate 1,2-dioxygenase deficiency); Homo sapiens [Hughes 2019]
- malfunction (alkaptonuria is caused by homogentisate 1,2-dioxygenase deficiency. Homogentisate 1,2-dioxygenase deficiency in the liver is responsible for homogentisic acid derived ochronotic pigmentation); Mus musculus [Wilson 2021]
- malfunction (alkaptonuria results from defective homogentisate1,2-dioxygenase, causing degenerative arthropathy. The deposition of ochronotic pigment in joints is so far attributed to homogentisic acid produced by the liver, circulating in the blood and accumulating locally. Alkaptonuria osteoarticular cells produce the ochronotic pigment in loco and this may strongly contribute to induction of ochronotic arthropath); Homo sapiens [Laschi 2012]
- malfunction (enzyme mutations in the homogentisate 1,2 dioxygenase gene are responsible for alkaptonuria in patients among Jordanian population, genotyping, overview); Homo sapiens [Al-sbou 2012]
- malfunction alkaptonuria is a rare autosomal recessive disease, associated with deficiency of homogentisate 1,2-dioxygenase activity in the liver. This leads to an accumulation of homogentisic acid and its oxidized derivatives in polymerized form in connective tissues, especially in joints. Homogentisic acid induces apoptosis in chondrocytes. N-acetylcysteine decreases apoptosis induced in chondrocytes by HGA, increases chondrocyte growth reduced by homogentisate, and partially restores proteoglycan release inhibited by homogentisate, the effect is improved by addition of ascorbic acid. Evaluation of antioxidant drugs for the treatment of ochronotic alkaptonuria, caused by homogentisate 1,2-dioxygenase activity mutation, in an in vitro human cell model, overview; Homo sapiens [Tinti 2010]
- malfunction alkaptonuria is an autosomal recessive disorder, which is caused by a site-specific mutation(s) and thus, impairs the function of homogentisate-1, 2-dioxygenase; Homo sapiens [Sen Gupta 2021]
- malfunction alkaptonuria is an autosomal recessive disorder, which is caused by a site-specific mutations and thus, impairs the function of homogentisate-1,2-dioxygenase; Homo sapiens [Sen Gupta 2021]
- malfunction alkaptonuria is an inherited disease that is caused by homogenticate accumulation. Deficiency or mutation in homogentisate 1,2-dioxygenase gene (chromosome 3q21-q23) lead to production of incorrectly folded or truncated enzyme; Homo sapiens [Zolfaghari 2017]
- malfunction disruption of the hmgA gene encoding homogentisate dioxygenase in BMB171 induces the accumulation of the homogentisic acid and provokes an increased pigment (pyomelanin) formation; Bacillus thuringiensis [Yang 2018]
- metabolism (the enzyme is involved in tyrosine catabolism); Homo sapiens [Effelsberg 2010]
- physiological function (homogentisate 1,2-dioxygenase is a potentially critical enzyme for regulation of pigment production); Burkholderia cepacia [Gonyar 2015]
- physiological function (homogentisate 1,2-dioxygenase uses a mononuclear nonheme Fe2+ to catalyze the oxidative ring cleavage in the degradation of Tyr and Phe by producing maleylacetoacetate from homogentisate, i.e 2,5-dihydroxyphenylacetate); Pseudomonas putida [Jeoung 2013]
- physiological function (involved in aromatic amino acid metabolism); Vitis vinifera x Vitis vinifera, Vitis vinifera x Vitis riparia [Battilana 2009]
- physiological function essential enzyme for the catabolism of phenylalanine and tyrosine; Homo sapiens [Sen Gupta 2021]

Expression:
- induction of fumarylacetoacetate hydrolase HmgB in Burkholderia xenovorans LB400 during growth on hydroxyphenylacetates; Paraburkholderia xenovorans [Mendez 2011]
- up-regulated (LB400 cells grown with 3-hydroxyphenylacetate degrade homogentisate and show homogentisate 1,2-dioxygenase activity. The hmgA1 gene is upregulated by 3-hydroxyphenylacetate in strain LB400. The expression of the hmgA2 gene is induced in 3-hydroxyphenylacetategrown-cells); Paraburkholderia xenovorans [Mendez 2011]
- up-regulated (the expression of the enzyme increases at 6 h incubation after the addition of 10 mM vanillin); Phanerochaete sordida [Mori 2016]

Localisation:
- cytosol; Mus musculus [Schmidt 1995]
- soluble; Bos taurus [Nozaki 1974]

Source tissue:
- enzyme expression analysis in human normal and alkaptonuria chondrocytes, synoviocytes, osteoblasts as well as in human osteosarcoma cells, overview; Homo sapiens [Laschi 2012]
- not detected in cartilage or brain; Mus musculus [Wilson 2021]
- not in cardiac and skeletal muscle, brain, spleen, intestine, pancreas, salivary gland, germinal epithelium, blood; Rattus norvegicus [Crandall 1954]
- not in heart; Cavia porcellus [Crandall 1954]
- tissue distribution of HGD, semi-quantitative RT-PCR analysis, overview; Bos taurus [Zhou 2010b]
- bone; Homo sapiens [Toth 2010, Effelsberg 2010]
- brain (expression of HGO gene); Mus musculus [Schmidt 1997]
- brain cortex; Mus musculus, Homo sapiens [Bernardini 2015]
- cerebellum; Mus musculus, Homo sapiens [Bernardini 2015]
- chondrocyte; Homo sapiens [Tinti 2010]
- chondrocyte (primary culture, alkaptonuria chondrocytes show a 10% increase of the enzyme expression compared to normal ones); Homo sapiens [Laschi 2012]
- colon; Homo sapiens [Granadino 1997]
- corpus striatum; Homo sapiens [Bernardini 2015]
- culture condition:3-hydroxyphenylacetate-grown cell; Paraburkholderia xenovorans [Mendez 2011]
- embryo (liver from a 20 week old male embryo); Homo sapiens [Hudecova 1995]
- flower; Arabidopsis thaliana [Dixon 2006]
- forebrain; Mus musculus, Homo sapiens [Bernardini 2015]
- heart (expression of HGO gene); Mus musculus [Schmidt 1997]
- hippocampus; Mus musculus, Homo sapiens [Bernardini 2015]
- IMR-32 cell; Homo sapiens [Bernardini 2015]
- kidney; Homo sapiens, Bos taurus, Mus musculus [Granadino 1997, Zhou 2010b, Wilson 2021]
- kidney (40% of enzyme activity in liver); Rattus norvegicus [Crandall 1954]
- kidney (expression of HGO gene); Mus musculus [Schmidt 1997]
- kidney (less activity than in liver or in rat kidney); Cavia porcellus, Oryctolagus cuniculus, Pigeon [Crandall 1954]
- leaf; Arabidopsis thaliana, Cistus creticus [Dixon 2006, Munne-Bosch 2009]
- leukocyte; Homo sapiens [Grasko 2009]
- liver; Rattus norvegicus, Homo sapiens, Mus musculus, Bos taurus, Oryctolagus cuniculus [Ravdin 1951, Knox 1955, Granadino 1997, Schmidt 1997, Hudecova 1995, Schmidt 1995, Zhou 2010b]
- liver (embryonal liver); Homo sapiens [Hudecova 1995]
- liver (higher activity than in kidney); Cavia porcellus, Rattus norvegicus, Oryctolagus cuniculus, Pigeon [Crandall 1954]
- liver (liver has the highest expression of Hgd. Homogentisate 1,2-dioxygenase deficiency in the liver is responsible for homogentisic acid derived ochronotic pigmentation); Mus musculus [Wilson 2021]
- lung (expression of HGO gene); Mus musculus [Schmidt 1997]
- muscle (expression of HGO gene); Mus musculus [Schmidt 1997]
- mycelium; Phanerodontia chrysosporium [Shimizu 2005]
- neuronal cell; Homo sapiens [Bernardini 2015]
- osteoarticular cell; Homo sapiens [Laschi 2012]
- osteoblast; Homo sapiens [Laschi 2012]
- pancreas (expression of HGO gene); Mus musculus [Schmidt 1997]
- placenta (expression of HGO gene); Mus musculus [Schmidt 1997]
- prostate gland; Homo sapiens [Granadino 1997]
- root; Arabidopsis thaliana [Dixon 2006]
- small intestine; Homo sapiens [Granadino 1997]
- spinal cord; Homo sapiens [Effelsberg 2010]
- synoviocyte; Homo sapiens [Laschi 2012]
- testis (low level expression within developing male germ cells within the testis and epididymis in Hgd tm1a -/-); Mus musculus [Wilson 2021]

Post-translational modification:
- no glycoprotein (enzyme is not glycosylated); Oryctolagus cuniculus [Hudecova 1995]

Variants:
- 20 missence mutations in HGO from alkaptonuria patients; Homo sapiens [Titus 2000]
- alkaptonuric humans are deficient for homogentisate 1,2-dioxygenase and carry two copies of a loss-of-function allele of HGO gene; Homo sapiens [Granadino 1997]
- alkaptonuric mouse lacks enzyme activity and have recessive mutation aku, mapped to chromosome 16, inbred strain C57BLG/J is heterozygous for the aku mutation; Mus musculus [Hudecova 1995]
- human gene for alkaptonuria is mapped to chromosome 3q2; Homo sapiens [Hudecova 1995]
- mutant strain biA1, methG1, argB2 with homogentisate dioxygenase gene disruption has no homogentisate dioxygenase activity and accumulates homogentisate; Aspergillus nidulans [Fernandez-Canon 1995]
- strain carrying an homogentisate dioxygenase gene disruption with full genotype biA1, methG1, deltahmgA without enzyme activity; Aspergillus nidulans [Fernandez-Canon 1997]
- the 551-552insG mutation is involved in alkaptonuria; Homo sapiens [Al-sbou 2012]
- A122D (the mutant shows strongly reduced specific activity compared to the wild type enzyme); Homo sapiens [Bernini 2017]
- A122D loss of structural and molecular dynamic properties of the enzyme, the mutation is potentially related with the severity of alkaptonuria; Homo sapiens [Sen Gupta 2021]
- A122D the mutation is potentially related with the severity of alkaptonuria; Homo sapiens [Sen Gupta 2021]
- C1273A (naturally occuring mutation, the mutation is involved in alkaptonuria); Homo sapiens [Al-sbou 2012]
- D120A transformant shows a non-pigmented phenotype; Bacillus thuringiensis [Yang 2018]
- E401Q (the missense variant E401Q is responsible for development of Alkaptonuria); Homo sapiens [Bernini 2020]
- E42A (the mutant shows strongly reduced specific activity compared to the wild type enzyme); Homo sapiens [Bernini 2017]
- F136A transformant shows a pigmented phenotype; Bacillus thuringiensis [Yang 2018]
- G119A transformant shows a non-pigmented phenotype; Bacillus thuringiensis [Yang 2018]
- G128A transformant shows a pigmented phenotype; Bacillus thuringiensis [Yang 2018]
- G161R (naturally occuring mutation in the HGD gene, resulting in a specific genotype appearing in a Hungarian population, originating from Slovakia, with alkaptonuria, phenotype overview); Homo sapiens [Toth 2010]
- G241A transformant shows a pigmented phenotype; Bacillus thuringiensis [Yang 2018]
- G272E mutation is responsible for pigment overproduction in Bacillus thuringiensis BMB181 Bacillus thuringiensis; Bacillus thuringiensis [Yang 2018]
- G323A transformant shows a non-pigmented phenotype; Bacillus thuringiensis [Yang 2018]
- G360R (active site mutation in exon 13); Homo sapiens [Grasko 2009]
- G89A transformant shows a non-pigmented phenotype; Bacillus thuringiensis [Yang 2018]
- H261A transformant shows a pigmented phenotype; Bacillus thuringiensis [Yang 2018]
- H288Q (site-directed mutagenesis, the mutant shows a 75fold reduction in kcat compared to the wild-type enzyme); Pseudomonas putida [Jeoung 2013]
- H334A transformant shows a pigmented phenotype; Bacillus thuringiensis [Yang 2018]
- H80Q (the mutant shows slightly reduced specific activity compared to the wild type enzyme); Homo sapiens [Bernini 2017]
- I216T (the mutant shows strongly reduced specific activity compared to the wild type enzyme); Homo sapiens [Bernini 2017]
- K219A transformant shows a non-pigmented phenotype; Bacillus thuringiensis [Yang 2018]
- K57N (active site mutation in exon 3); Homo sapiens [Grasko 2009]
- M368V (the mutant shows strongly reduced specific activity compared to the wild type enzyme); Homo sapiens [Bernini 2017]
- N116A transformant shows a non-pigmented phenotype; Bacillus thuringiensis [Yang 2018]
- N300A transformant shows a non-pigmented phenotype; Bacillus thuringiensis [Yang 2018]
- P245A transformant shows a non-pigmented phenotype; Bacillus thuringiensis [Yang 2018]
- P336A transformant shows a pigmented phenotype; Bacillus thuringiensis [Yang 2018]
- R225H (the mutant shows strongly reduced specific activity compared to the wild type enzyme); Homo sapiens [Bernini 2017]
- R378G (the mutation is associated with the loss of pigmentation); Burkholderia cepacia [Gonyar 2015]
- S189I (the mutant shows strongly reduced specific activity compared to the wild type enzyme); Homo sapiens [Bernini 2017]
- T1046G (naturally occuring mutation, the mutation is involved in alkaptonuria); Homo sapiens [Al-sbou 2012]
- T533G (naturally occuring mutation, the mutation is involved in alkaptonuria); Homo sapiens [Al-sbou 2012]
- T847C (naturally occuring mutation, the mutation is involved in alkaptonuria); Homo sapiens [Al-sbou 2012]
- V300G loss of structural and molecular dynamic properties of the enzyme, the mutation is potentially related with the severity of alkaptonuria; Homo sapiens [Sen Gupta 2021]
- V300G the mutation is potentially related with the severity of alkaptonuria; Homo sapiens [Sen Gupta 2021]
- W60G (the mutant shows strongly reduced specific activity compared to the wild type enzyme); Homo sapiens [Bernini 2017]
- W60G loss of structural and molecular dynamic properties of the enzyme, the mutation is potentially related with the severity of alkaptonuria; Homo sapiens [Sen Gupta 2021]
- W60G the mutation is potentially related with the severity of alkaptonuria; Homo sapiens [Sen Gupta 2021]
- Y346F (site-directed mutagenesis, replacement of Y346 by phenylalanine decreases the affinity for homogentisate more than 60fold and reduces the apparent kcat 20fold resulting in a decrease of the specificity constant by three orders of magnitude compared to the wild-type enzyme); Pseudomonas putida [Jeoung 2013]
- Y62C (the mutant shows strongly reduced specific activity compared to the wild type enzyme); Homo sapiens [Bernini 2017]

Subunits:
- x * 49000, SDS-PAGE; Mus musculus [Schmidt 1997]
- x * 50000, SDS-PAGE; Mus musculus, Homo sapiens [Bernardini 2015]
- x * 50168, calculated from the amino acid sequence; Aspergillus nidulans [Fernandez-Canon 1995]
- hexamer (6 * 50150, mass spectrometry); Homo sapiens [Veldhuizen 2005]
- hexamer (hexamer arranged as a dimer of trimers, subunit structure, functional importance of the hexamer in vivo); Homo sapiens [Titus 2000]
- homohexamer; Homo sapiens [Bernini 2017]
- homohexamer (or dimer of trimer, X-ray crystallography); Homo sapiens [Borowski 2005]
- monomer (1 * 450000-480000, SDS-PAGE); Mus musculus, Homo sapiens, Oryctolagus cuniculus [Hudecova 1995]
- tetramer (4 * 49750, gel filtration); Arabidopsis thaliana [Dixon 2006]
- trimer (3 * 49000, SDS-PAGE); Mus musculus [Schmidt 1995]

Molecular weight:
- 149000 Da (gel filtration); Mus musculus [Schmidt 1995]
- 150000 Da; Mus musculus [Titus 2000]
- 199000 Da (gel filtration); Arabidopsis thaliana [Dixon 2006]
- 200000 Da (gel filtration); Aspergillus niger [Sugumaran 1978]
- 254000 Da; Bos taurus [Titus 2000]
- 380000 Da (ultracentrifugal analysis); Pseudomonas fluorescens [Nozaki 1974, Adachi 1966]
- 424000-478000 Da (equilibrium sedimentation studies); Homo sapiens [Titus 2000]
- 450000-480000 Da (sucrose density gradient centrifugation, can be degraded in two proteins of 200 and 230 kDa, probably due to inactivation by air); Mus musculus, Homo sapiens, Oryctolagus cuniculus [Hudecova 1995]
- 48000 Da (SDS-PAGE); Pseudomonas putida [Kim 2006]
- 49000 Da (3 * 49000, SDS-PAGE); Mus musculus [Schmidt 1995]
- 49000 Da (x * 49000, SDS-PAGE); Mus musculus [Schmidt 1997]
- 49750 Da (4 * 49750, gel filtration); Arabidopsis thaliana [Dixon 2006]
- 50150 Da (6 * 50150, mass spectrometry); Homo sapiens [Veldhuizen 2005]
- 50168 Da (x * 50168, calculated from the amino acid sequence); Aspergillus nidulans [Fernandez-Canon 1995]
- 52900 Da (theoretical value); Phanerodontia chrysosporium [Shimizu 2005]

pH optimum:
- 5; Oryctolagus cuniculus [Hudecova 1995]
- 6; Pseudomonas fluorescens [Adachi 1966]
- 6.1; Mus musculus [Schmidt 1995]
- 6.2 (Good buffer); Homo sapiens [Veldhuizen 2005]
- 6.4; Aspergillus niger [Sugumaran 1978]
- 6.5-7; Aspergillus nidulans [Fernandez-Canon 1997]
- 7 (assay at); Paraburkholderia xenovorans [Mendez 2011]

pH range:
- 5-8 (approx. 15% of maximal activity at pH 5.0 and pH 8.0, respectively); Homo sapiens [Veldhuizen 2005]

Temperature optimum:
- 25 °C (assay at); Pseudomonas putida [Jeoung 2013]
- 30 °C; Oryctolagus cuniculus [Hudecova 1995]
- 30 °C (assay at); Pseudomonas fluorescens, Paraburkholderia xenovorans [Adachi 1966, Mendez 2011]
- 38 °C (assay at); Rattus norvegicus [Ravdin 1951]

pI:
- 5.74 (calculated value); Pseudomonas putida [Kim 2006]
- 6.7 (theoretical value); Phanerodontia chrysosporium [Shimizu 2005]

pH stability:
- 6-7.2 (-20°C, stable for several weeks); Pseudomonas fluorescens [Adachi 1966]

Thermal stability:
- 25-55 °C (almost linear decrease of activity); Mus musculus [Schmidt 1995]
- 37 °C (50% loss of activity after 17 s, pH 7.0); Homo sapiens [Veldhuizen 2005]
- 37 °C (50% loss of activity after 28 s, pH 6.2); Homo sapiens [Veldhuizen 2005]
- 45 °C (65% loss of activity); Mus musculus [Schmidt 1995]

Stability:
- 10% acetone stabilizes; Bos taurus [Nozaki 1974]
- ascorbate stabilizes, it probably protects Fe2+ from spontaneous oxidation; Mus musculus [Schmidt 1995]
- rather stable enzyme, can be repeatedly thawed and frozen without significant loss of activity; Aspergillus nidulans [Fernandez-Canon 1997]
- unlike the mammalian enzyme, the bacterial enzyme is fairly stable on aging or during storage; Pseudomonas fluorescens [Nozaki 1974, Adachi 1966]

Storage:
- -20°C, 50 mM potassium phosphate buffer, pH 7.0, crude extracts, 5 months, 25% loss of activity; Aspergillus nidulans [Fernandez-Canon 1997]
- -20°C, in absence of Fe2+, about 3 days, stable; Aspergillus niger [Sugumaran 1978]
- -20°C, pH 6.0-7.2, in absence of Fe2+, several weeks, stable; Pseudomonas fluorescens [Adachi 1966]
- -80, 20 mM Hepps, pH 8.0, 100 mM NaCl, 4 months, no loss of activity; Homo sapiens [Veldhuizen 2005]
- 4°C, 20 mM Tris-Cl pH 7.8, 0.5 M NaCl, 0.3 M imidazole, 24 h, loses two third of its activity; Arabidopsis thaliana [Dixon 2006]

Oxidation stability:
- Fe2+, organic mercurials and reducing agents protect the enzyme from irreversible aerobic oxidation; Bos taurus [Nozaki 1974]
- inactivation by air probably causes degradation of enzyme in two proteins; Oryctolagus cuniculus [Hudecova 1995]
- sensitive to O2, easily inactivated by aeration; Pseudomonas fluorescens [Adachi 1966]

Crystal structure:
- crystal structures of apo-HGO and HGO containing an iron; Homo sapiens [Titus 2000]
- three crystal structures of the enzyme, revealing five different steps in its reaction cycle, crystallization of purifed recombinant wild-type aand mutant enzymes, mixing of 15 mg/ml protein solution with an equal volume of reservoir solution containing 16-17% PEG 3350, 0.02 M Na,K phosphate, and 0.1 M Bis-Tris propane, pH 8.0, with or without 2 mM homogentisate, vapour diffusion method, X-ray diffraction structure determination and analysis at 1.7-1.98 A resolution; Pseudomonas putida [Jeoung 2013]

Cloning:
- complete HGO cDNA, encoding for a 50 kDa protein, is cloned and sequenced; Mus musculus [Schmidt 1997]
- DNA and amino acid sequence determination and analysis, genotyping, polymorphism of the HGD gene in the exon 1 and intron 1; Bos taurus [Zhou 2010a]
- DNA and ammino acid sequence determinaation and analysis, located on chromosome 3(q23-3q21), genotyping and identification of narurally occuring mutations involved in alkaptonuria, overview; Homo sapiens [Al-sbou 2012]
- expressed in Burkholderia cepacia strain J2315; Burkholderia cepacia [Gonyar 2015]
- expressed in Escherichia coli; Arabidopsis thaliana [Dixon 2006]
- expressed in Phanerochaete sordida strain UV-64; Phanerochaete sordida [Mori 2016]
- expression of His-tagged HGO in Escherichia coli; Homo sapiens [Veldhuizen 2005]
- expression of wild-type and mutant enzymes in Escherichia coli strain BL21(DE3); Pseudomonas putida [Jeoung 2013]
- gene HGD, DNA and amino acid sequence determination and analysis, genotyping, semi-quantitative RT-PCR analysis. Identification of nine single nucleotide polymorphisms, five in the coding region and four intronic; Bos taurus [Zhou 2010b]
- genes hmgA1 and hmgA2, the gene cluster hmgABC is located at C1 in strain LB400 genome, quantitative expression analysis; Paraburkholderia xenovorans [Mendez 2011]
- genotyping; Homo sapiens [Toth 2010]
- HGO gene on chromosome 3 is cloned, completely sequenced and characterized, identification of its promoter region, transcriptional control of the gene; Homo sapiens [Granadino 1997]
- hmgA gene encoding homogentisate dioxygenase, a 448 residue polypeptide, is cloned, sequenced and characterized, gene is expressed in Escherichia coli as a fusion to glutathione S-transferase; Aspergillus nidulans [Fernandez-Canon 1995]
- PCR of coding region of DNA extracted from EDTA blood sample; Homo sapiens [Grasko 2009]

References:
[Nozaki 1974] Nozaki, M. Nonheme iron dioxygenase (1974), Mol. Mech. Oxygen Activ. (Hayaishi, O., ed.) Academic Press, New York, , 135-165.
[Adachi 1966] Adachi, K.; Iwayama, Y.; Tanioka, H.; Takeda, Y. Purification and properties of homogentisate oxygenase from Pseudomonas fluorescens (1966), Biochim. Biophys. Acta, 118, 88-97.
[Ravdin 1951] Ravdin, R.G.; Crandall, D.I. The enzymatic conversion of homogentisic acid to 4-fumarylacetoacetic acid (1951), J. Biol. Chem., 189, 137-149.
[Knox 1955] Knox, W.E.; Edwards, S.W. Homogentisate oxidase of liver (1955), J. Biol. Chem., 216, 479-487.
[Crandall 1954] Crandall, D.I.; Halikis, D.N. Homogentisic acid oxidase. I. Distribution in animal tissues and relation to tyrosine metabolism in rat kidney (1954), J. Biol. Chem., 208, 629-638.
[Sugumaran 1978] Sugumaran, M.; Vaidyanathan, C.S. Affinity chromatography of homogentisate-1,2-dioxygenase from Aspergillus niger (1978), FEMS Microbiol. Lett., 4, 343-347.
[Granadino 1997] Granadino, B.; Beltran-Valero de Bernabe, D.; Fernandez-Canon, J.M.; Penalva, M.A.; Rodriguez de Cordoba, S. The human homogentisate 1,2-dioxygenase (HGO) gene (1997), Genomics, 43, 115-122.
[Schmidt 1997] Schmidt, S.R.; Gehrig, A.; Koehler, M.R.; Schmid, M.; Muller, C.R.; Kress, W. Cloning of the homogentisate 1,2-dioxygenase gene, the key enzyme of alkaptonuria in mouse (1997), Mamm. Genome, 8, 168-171.
[Fernandez-Canon 1997] Fernandez-Canon, J.M.; Penalva, M.A. Spectrophotometric determination of homogentisate using Aspergillus nidulans homogentisate dioxygenase (1997), Anal. Biochem., 245, 218-221.
[Hudecova 1995] Hudecova, S.; Strakova, Z.; Krizanova, O. Purification of the homogentisic acid oxidase from mammalian liver (1995), Int. J. Biochem. Cell Biol., 27, 1357-1363.
[Fernandez-Canon 1995] Fernandez-Canon, J.M.; Penalva, M.A. Molecular characterization of a gene encoding a homogentisate dioxygenase from Aspergillus nidulans and identification of its human and plant homologues (1995), J. Biol. Chem., 270, 21199-21205.
[Titus 2000] Titus, G.P.; Mueller, H.A.; Burgner, J.; Rodriguez de Cordoba, S.; Penalva, M.A.; Timm, D.E. Crystal structure of human homogentisate dioxygenase (2000), Nat. Struct. Biol., 7, 542-546.
[Schmidt 1995] Schmidt, S.R.; Muller, C.R.; Kress, W. Murine liver homogentisate 1,2-dioxygenase. Purification to homogeneity and novel biochemical properties (1995), Eur. J. Biochem., 228, 425-430.
[Veldhuizen 2005] Veldhuizen, E.J.; Vaillancourt, F.H.; Whiting, C.J.; Hsiao, M.M.; Gingras, G.; Xiao, Y.; Tanguay, R.M.; Boukouvalas, J.; Eltis, L.D. Steady-state kinetics and inhibition of anaerobically purified human homogentisate 1,2-dioxygenase (2005), Biochem. J., 386, 305-314.
[Dixon 2006] Dixon, D.P.; Edwards, R. Enzymes of tyrosine catabolism in Arabidopsis thaliana (2006), Plant Sci., 171, 360-366.
[Shimizu 2005] Shimizu, M.; Yuda, N.; Nakamura, T.; Tanaka, H.; Wariishi, H. Metabolic regulation at the tricarboxylic acid and glyoxylate cycles of the lignin-degrading basidiomycete Phanerochaete chrysosporium against exogenous addition of vanillin (2005), Proteomics, 5, 3919-3931.
[Borowski 2005] Borowski, T.; Georgiev, V.; Siegbahn, P.E. Catalytic reaction mechanism of homogentisate dioxygenase: a hybrid DFT study (2005), J. Am. Chem. Soc., 127, 17303-17314.
[Kim 2006] Kim, Y.H.; Cho, K.; Yun, S.H.; Kim, J.Y.; Kwon, K.H.; Yoo, J.S.; Kim, S.I. Analysis of aromatic catabolic pathways in Pseudomonas putida KT 2440 using a combined proteomic approach: 2-DE/MS and cleavable isotope-coded affinity tag analysis (2006), Proteomics, 6, 1301-1318.
[Grasko 2009] Grasko, J.M.; Hooper, A.J.; Brown, J.W.; McKnight, C.J.; Burnett, J.R. A novel missense HGD gene mutation, K57N, in a patient with alkaptonuria (2009), Clin. Chim. Acta, 403, 254-256.
[Munne-Bosch 2009] Munne-Bosch, S.; Falara, V.; Pateraki, I.; Lopez-Carbonell, M.; Cela, J.; Kanellis, A.K. Physiological and molecular responses of the isoprenoid biosynthetic pathway in a drought-resistant Mediterranean shrub, Cistus creticus exposed to water deficit (2009), J. Plant Physiol., 166, 136-145.
[Battilana 2009] Battilana, J.; Costantini, L.; Emanuelli, F.; Sevini, F.; Segala, C.; Moser, S.; Velasco, R.; Versini, G.; Stella Grando, M. The 1-deoxy-D: -xylulose 5-phosphate synthase gene co-localizes with a major QTL affecting monoterpene content in grapevine (2009), Theor. Appl. Genet., 118, 653-669.
[Tinti 2010] Tinti, L.; Spreafico, A.; Braconi, D.; Millucci, L.; Bernardini, G.; Chellini, F.; Cavallo, G.; Selvi, E.; Galeazzi, M.; Marcolongo, R.; Gallagher, J.A.; Santucci, A. Evaluation of antioxidant drugs for the treatment of ochronotic alkaptonuria in an in vitro human cell model (2010), J. Cell. Physiol., 225, 84-91.
[Toth 2010] Toth, K.; Kiss-Laaszlo, Z.; Lenart, E.; Juhasz, K.; Takacs, K.; Bender, T.; Szabo, J. Familiar ochronotic arthropathy-caused by a gene mutation traced three hundred years (2010), Joint Bone Spine, 77, 355-357.
[Zhou 2010a] Zhou, G.L.; Cao, Y.; Li, M.; Zhang, L.C.; Yu, Y.S.; Jin, H.G. Meat quality and carcass traits in relation to HGD-BstXI and HGD-HaeIII PCR-RFLP polymorphism in Chinese red cattle (2010), Meat Sci., 85, 270-273.
[Effelsberg 2010] Effelsberg, N.; Huegle, T.; Walker, U. A metabolic cause of spinal deformity (2010), Metab. Clin. Exp., 59, 140-143.
[Zhou 2010b] Zhou, G.; Dudgeon, C.; Li, M.; Cao, Y.; Zhang, L.; Jin, H. Molecular cloning of the HGD gene and association of SNPs with meat quality traits in Chinese red cattle (2010), Mol. Biol. Rep., 37, 603-611.
[Laschi 2012] Laschi, M.; Tinti, L.; Braconi, D.; Millucci, L.; Ghezzi, L.; Amato, L.; Selvi, E.; Spreafico, A.; Bernardini, G.; Santucci, A. Homogentisate 1,2 dioxygenase is expressed in human osteoarticular cells: implications in alkaptonuria (2012), J. Cell. Physiol., 227, 3254-3257.
[Mendez 2011] Mendez, V.; Agullo, L.; Gonzalez, M.; Seeger, M. The homogentisate and homoprotocatechuate central pathways are involved in 3- and 4-hydroxyphenylacetate degradation by Burkholderia xenovorans LB400 (2011), PLoS ONE, 6, e17583.
[Jeoung 2013] Jeoung, J.H.; Bommer, M.; Lin, T.Y.; Dobbek, H. Visualizing the substrate-, superoxo-, alkylperoxo-, and product-bound states at the nonheme Fe(II) site of homogentisate dioxygenase (2013), Proc. Natl. Acad. Sci. USA, 110, 12625-12630.
[Al-sbou 2012] Al-sbou, M. Novel mutations in the homogentisate 1,2 dioxygenase gene identified in Jordanian patients with alkaptonuria (2012), Rheumatol. Int., 32, 1741-1746.
[Bernini 2017] Bernini, A.; Galderisi, S.; Spiga, O.; Bernardini, G.; Niccolai, N.; Manetti, F.; Santucci, A. Toward a generalized computational workflow for exploiting transient pockets as new targets for small molecule stabilizers Application to the homogentisate 1,2-dioxygenase mutants at the base of rare disease alkaptonuria (2017), Comput. Biol. Chem., 70, 133-141 .
[Mori 2016] Mori, T.; Koyama, G.; Kawagishi, H.; Hirai, H. Effects of homologous expression of 1,4-benzoquinone reductase and homogentisate 1,2-dioxygenase genes on wood decay in hyper-lignin-degrading fungus Phanerochaete sordida YK-624 (2016), Curr. Microbiol., 73, 512-518 .
[Gonyar 2015] Gonyar, L.A.; Fankhauser, S.C.; Goldberg, J.B. Single amino acid substitution in homogentisate 1,2-dioxygenase is responsible for pigmentation in a subset of Burkholderia cepacia complex isolates (2015), Environ. Microbiol. Rep., 7, 180-187 .
[Bernardini 2015] Bernardini, G.; Laschi, M.; Geminiani, M.; Braconi, D.; Vannuccini, E.; Lupetti, P.; Manetti, F.; Millucci, L.; Santucci, A. Homogentisate 1,2 dioxygenase is expressed in brain implications in alkaptonuria (2015), J. Inherit. Metab. Dis., 38, 807-814 .
[Zolfaghari 2017] Zolfaghari, N. Molecular docking analysis of nitisinone with homogentisate 1,2 dioxygenase (2017), Bioinformation, 13, 136-139 .
[Bernini 2020] Bernini, A.; Galderisi, S.; Spiga, O.; Amarabom, C.O.; Santucci, A. Transient pockets as mediators of gas molecules routes inside proteins The case study of dioxygen pathway in homogentisate 1,2-dioxygenase and its implication in Alkaptonuria development (2020), Comput. Biol. Chem., 88, 107356 .
[Yang 2018] Yang, W.; Ruan, L.; Tao, J.; Peng, D.; Zheng, J.; Sun, M. Single amino acid substitution in homogentisate dioxygenase affects melanin production in Bacillus thuringiensis (2018), Front. Microbiol., 9, 2242 .
[Hughes 2019] Hughes, J.H.; Liu, K.; Plagge, A.; Wilson, P.J.M.; Sutherland, H.; Norman, B.P.; Hughes, A.T.; Keenan, C.M.; Milan, A.M.; Sakai, T.; Ranganath, L.R.; Gallagher, J.A.; Bou-Gharios, G. Conditional targeting in mice reveals that hepatic homogentisate 1,2-dioxygenase activity is essential in reducing circulating homogentisic acid and for effective therapy in the genetic disease alkaptonuria (2019), Hum. Mol. Genet., 28, 3928-3939 .
[Sen Gupta 2021] Sen Gupta, P.S.; Islam, R.N.U.; Banerjee, S.; Nayek, A.; Rana, M.K.; Bandyopadhyay, A.K. Screening and molecular characterization of lethal mutations of human homogentisate 1,2 dioxigenase (2021), J. Biomol. Struct. Dyn., 39, 1661-1671 .
[Wilson 2021] Wilson, P.J.M.; Ranganath, L.R.; Bou-Gharios, G.; Gallagher, J.A.; Hughes, J.H. Expression of tyrosine pathway enzymes in mice demonstrates that homogentisate 1,2-dioxygenase deficiency in the liver is responsible for homogentisic acid-derived ochronotic pigmentation (2021), JIMD Rep., 58, 52-60 .